Reaction: (9Z)-octadecenoate (MNXM1364393) + H(+) (MNXM1) + lanosterol (MNXM736942) = lanosteryl oleate (MNXM59726) + H2O (WATER)
Mass and charge balanced.
Compounds:
- (9Z)-octadecenoate (MNXM1364393; chebi:30823), C18H33O2, charge -1, SMILES CCCCCCCC/C=C\CCCCCCCC(=O)[O-]
- H(+) (MNXM1; mnx:PROTON), H, charge 1, SMILES [H+]
- lanosterol (MNXM736942; chebi:16521), C30H50O, charge 0, SMILES CC(C)=CCC[C@@H](C)[C@H]1CC[C@@]2(C)C3=C(CC[C@]12C)[C@@]1(C)CC[C@H](O)C(C)(C)[C@@H]1CC3
- lanosteryl oleate (MNXM59726; chebi:52382), C48H82O2, charge 0, SMILES CCCCCCCC/C=C\CCCCCCCC(=O)O[C@H]1CC[C@]2(C)C3=C(CC[C@H]2C1(C)C)[C@]1(C)CC[C@H]([C@H](C)CCC=C(C)C)[C@@]1(C)CC3
- H2O (WATER; mnx:WATER), H2O, charge 0, SMILES [H]O[H]

The same reaction in each source database:
- MetaCyc: lanosteryl oleate + H2O => lanosterol + oleate + H+
- ModelSEED: H2O + lanosta-8,24-dien-3beta-yl (9Z)-octadec-9-enoate = H+ + Oleate + Lanosterol

Names: lanosterol esterase; sterol esterase
EC numbers: 3.1.1.13 (sterol esterase)
Source identifiers: MetaCyc RXN-15133, ModelSEED rxn42974
MetaNetX MNXR119160
